(S)-tetrahydrocolumbamine:oxigen oxidoreductase
KEGG reaction R03722

Equation:
Isocorypalmine + 2 Oxygen <=> Columbamine + 2 Hydrogen peroxide

Compounds:
- Oxygen (C00007, O2)
- Hydrogen peroxide (C00027, H2O2)
- Columbamine (C01795, C20H20NO4)
- Isocorypalmine (C04118, C20H23NO4)

Substrate-product pairs:
- Columbamine / Isocorypalmine (RC00798)
- Oxygen / Hydrogen peroxide (RC02755)

Pathways:
- Isoquinoline alkaloid biosynthesis (map00950)
- Biosynthesis of secondary metabolites (map01110)

Enzymes:
- tetrahydroberberine oxidase (EC 1.3.3.8)

Orthologs:
- tetrahydroprotoberberine oxidase / dihydrobenzophenanthridine oxidase (STOX, DBOX, K22089)
